MNXR161592: Phospholipid: diacylglycerol acyltransferase (14:0/20:4(5Z,8Z,11Z,14Z)/16:1(9Z))

Reaction: 1,2-Diacyl-sn-glycerol(14:0/20:4(5Z,8Z,11Z,14Z)) (MNXM1091507) + Phosphatidylethanolamine(20:5(5Z,8Z,11Z,14Z,17Z)/16:1(9Z)) (MNXM1093901) = 1-20:5(5Z,8Z,11Z,14Z,17Z)-2-lysophosphatidylethanolamine (MNXM1091657) + Triacylglycerol (14:0/20:4(5Z,8Z,11Z,14Z)/16:1(9Z)) (MNXM1094161)
Not balanced or not checked.
Compounds:
- 1,2-Diacyl-sn-glycerol(14:0/20:4(5Z,8Z,11Z,14Z)) (MNXM1091507; biggM:12dgr140204n6)
- Phosphatidylethanolamine(20:5(5Z,8Z,11Z,14Z,17Z)/16:1(9Z)) (MNXM1093901; biggM:pe205n31619Z)
- 1-20:5(5Z,8Z,11Z,14Z,17Z)-2-lysophosphatidylethanolamine (MNXM1091657; biggM:1agpe205)
- Triacylglycerol (14:0/20:4(5Z,8Z,11Z,14Z)/16:1(9Z)) (MNXM1094161; biggM:tag140204n61619Z)

The same reaction in each source database:
- BiGG PLDAGAT_MYRS_ARA_HDE_PE_14_c (Phospholipid: diacylglycerol acyltransferase (14:0/20:4(5Z,8Z,11Z,14Z)/16:1(9Z))): 1-20:5(5Z,8Z,11Z,14Z,17Z)-2-lysophosphatidylethanolamine + Triacylglycerol (14:0/20:4(5Z,8Z,11Z,14Z)/16:1(9Z)) = 1,2-Diacyl-sn-glycerol(14:0/20:4(5Z,8Z,11Z,14Z)) + Phosphatidylethanolamine(20:5(5Z,8Z,11Z,14Z,17Z)/16:1(9Z))
